Ortholog: plipastatin/fengycin lipopeptide synthetase B
KEGG ortholog K15665
Symbol: ppsB, fenD

Pathways:
Nonribosomal peptide structures (map01054)

Functional classification:
KEGG Orthology (KO) > Brite Hierarchies > Protein families: metabolism > Polyketide biosynthesis proteins
Polyketide biosynthesis proteins > Nonribosomal peptide synthetase (NRPS) > Linear NRPS > Fengycin family lipopeptide synthetase

Genes in model organisms:
Bacillus subtilis subsp. subtilis 168: ppsB

References:
Tapi A et al. New approach for the detection of non-ribosomal peptide synthetase genes in Bacillus strains by polymerase chain reaction. Appl Microbiol Biotechnol 85:1521-31 (2010) doi:10.1007/s00253-009-2176-4
Tsuge K et al. The genes degQ, pps, and lpa-8 (sfp) are responsible for conversion of Bacillus subtilis 168 to plipastatin production. Antimicrob Agents Chemother 43:2183-92 (1999) doi:10.1128/AAC.43.9.2183
Wu CY et al. Nonribosomal synthesis of fengycin on an enzyme complex formed by fengycin synthetases. J Biol Chem 282:5608-16 (2007) doi:10.1074/jbc.M609726200
